Type: synthetic organic

Targets:
Cav3.1 [CACNA1G] (channel blocker, pore blocker; pIC50 5.0; human; PMID 24726441)
Cav3.2 [CACNA1H] (channel blocker, pore blocker; pIC50 5.7; human; PMID 24726441, 38342359)
Cav3.3 [CACNA1I] (channel blocker, pore blocker; pIC50 5.0; human; PMID 24726441)

Ligand: ABT-639